2,4-Dinitro-1-(3-nitrophenoxy)benzene
KEGG compound C15297
Also called: 2,4-Dinitro-3'-nitrodiphenyl ether

Properties
* Formula: C12H7N3O7
* Exact mass: 305.0284
* Mol weight: 305.1999

Cross-references
* PubChem: 17396294
* ChEBI: 79799
* NIKKAJI: J2.793.723C
